C1y-C2x:O2x-*:C1x+C1y-C1x+C2x; C1y-C2x:O2x-*:C1y+C1z-C2x+C1z
KEGG reaction class RC01642 (atom-type changes at the reaction centre, the different atoms and the matched atoms)

[Substrate-product pairs]
Tabersonine / Lochnericine
19-Hydroxytabersonine / Horhammericine
Gibberellin A6 / Gibberellin A5

[Reactions]
Tabersonine + NADPH + H+ + Oxygen <=> Lochnericine + NADP+ + H2O (R05866)
19-Hydroxytabersonine <=> Horhammericine (R05871)
Gibberellin A5 <=> Gibberellin A6 (R06348)

[Pathways]
Indole alkaloid biosynthesis (rn00901)
Biosynthesis of secondary metabolites (rn01110)
